Pathway figure: Analysis of the memory expression patterns of the JA and flavonoid pathways in the Gh_FBL43-silenced and control plants
Paper: Gh_FBL43 regulates the resistance of Gossypium hirsutum to Verticillium wilt through jasmonic acid and flavonoid-related pathways. Jieyin Zhao, et al. Front Plant Sci. 2025;16(NA). PMC12310711, F10

Caption: Analysis of the memory expression patterns of the JA and flavonoid pathways in the Gh_FBL43-silenced and control plants. (a) Analysis of gene expression patterns in the JA pathway, standardized scoring was used, with values standardized to range from -1.5 to 1.5. (b) Analysis of gene expression patterns in the flavonoid pathway, standardized scoring was used, with values standardized to range from -1.5 to 1.5
